lateral line development enabled by cgnb (D.rerio)
Organism: Danio rerio
Type: Gene Ontology causal activity model

Activities:
1. activity of cgnb [PMID 35600071]
   is causally upstream of or within posterior lateral line development [PMID 35600071]

Gene products: cgnb